# AGTR1
Organism: Homo sapiens
Identifier: P30556
Protein name: Type-1 angiotensin II receptor

Regulation collected from pathway and interaction resources:
1. AGT (Angiotensinogen) activates AGTR1 [CellCall, CellChatDB, CellPhoneDB, CellTalkDB, Fantom5, Guide2Pharma, HPMR, HPRD, ICELLNET, KEGG, Ramilowski2015, SIGNOR, SPIKE, Wang, connectomeDB2020, iTALK, scConnect; PMID 10993080, 10193788, 12006574, 21464395, 15930094, 9797979, 16597412, 17346243, 16189514]
2. ARRB1 (Beta-arrestin-1) activates AGTR1 [Cui2007, HPRD, SPIKE, Wang; PMID 11579203, 17498700]
3. RAF1 (RAF proto-oncogene serine/threonine-protein kinase) acts on AGTR1 [HPRD, InnateDB, PhosphoPoint; PMID 8753867, 11226259]
4. EGFR (Epidermal growth factor receptor) acts on AGTR1 [HPRD, PhosphoPoint; PMID 12522132]
5. GRK2 (G protein-coupled receptor kinase 2) inhibits AGTR1 [Cui2007, HPRD, PhosphoPoint, Wang; PMID 8662816]
6. GRK3 (G protein-coupled receptor kinase 3) acts on AGTR1 [HPRD, PhosphoPoint; PMID 8662816]
7. GRK5 (G protein-coupled receptor kinase 5) acts on AGTR1 [HPRD, PhosphoPoint; PMID 8662816]
8. HRAS (GTPase HRas) acts on AGTR1 [CellTalkDB, Fantom5, HPRD, Ramilowski2015, connectomeDB2020, iTALK; PMID 8753867]
9. JAK2 (Tyrosine-protein kinase JAK2) acts on AGTR1 [HPRD, PhosphoPoint; PMID 7746328]
10. MAPK1 (Mitogen-activated protein kinase 1) acts on AGTR1 [InnateDB, PhosphoPoint; PMID 11226259]
11. MAS1 (Proto-oncogene Mas) inhibits AGTR1 [SIGNOR; PMID 15809376]
12. SRC (Proto-oncogene tyrosine-protein kinase Src) acts on AGTR1 [HPRD, PhosphoSite, iPTMnet, phosphoELM; PMID 9516477]
13. Signalling regulators without a cited paper, each acts on AGTR1: MAPK3 [PhosphoPoint]; UBA52 [Fantom5, iTALK]
14. Signalling regulators without a cited paper, each activates AGTR1: PPARG, TGFB1 [Wang]
15. SP1 (Transcription factor Sp1) activates (majority of sources) or inhibits AGTR1 [DoRothEA-A, ExTRI, HTRI, HTRIdb, NTNU.Curated, PAZAR, RegNetwork, TRED, TRRUST, DoRothEA confidence A; PMID 11072083, 11416035, 11779634, 15507319, 18443233, 19129260, 22282354, 23475749]
16. PPARG (Peroxisome proliferator-activated receptor gamma) represses transcription of AGTR1 [ExTRI, GEREDB, NTNU.Curated; PMID 11409645, 11416035, 16938288, 20890053, 22282354]
17. CREB1 (Cyclic AMP-responsive element-binding protein 1) induces transcription of AGTR1 [ExTRI, NTNU.Curated; PMID 11108142, 24244341]
18. SP3 (Transcription factor Sp3) induces transcription of AGTR1 [DoRothEA-A, ExTRI, HTRI, HTRIdb, PAZAR, RegNetwork, TRED, TRRUST, DoRothEA confidence A; PMID 11779634, 15507319]
19. ELK1 (ETS domain-containing protein Elk-1) induces transcription of AGTR1 [ExTRI, NTNU.Curated; PMID 24244341]
20. ETV4 (ETS translocation variant 4) induces transcription of AGTR1 [DoRothEA-A, HTRI, HTRIdb, RegNetwork, TRED, TRRUST, DoRothEA confidence A; PMID 8206588]
21. HIF1A (Hypoxia-inducible factor 1-alpha) induces transcription of AGTR1 [TRRUST, DoRothEA confidence D; PMID 15718424]
22. KLF4 (Krueppel-like factor 4) induces transcription of AGTR1 [ExTRI, NTNU.Curated; PMID 22282354]
23. SND1 (Staphylococcal nuclease domain-containing protein 1) induces transcription of AGTR1 [TRRUST; PMID 18603592]
24. hsa-miR-155-5p targets the mRNA of AGTR1 [miR2Disease, miRTarBase, miRecords; PMID 16675453, 17588946, 17668390, 19177201, 20735984, 21310411, 22664914]
25. hsa-miR-34a targets the mRNA of AGTR1 [miRTarBase; PMID 28073349, 33650673]
26. hsa-miR-155* targets the mRNA of AGTR1 [miRTarBase; PMID 32896760]
27. Small molecules without a cited paper, each acts on AGTR1: 5743 [CancerDrugsDB]
28. Phosphorylation at Tyr319 by SRC [PhosphoSite]
29. Binding partners, no direction known: APLNR [HINT, IntAct; PMID 21412239, 22935142]; ARRB2 [BioGRID, HINT, HPRD, InnateDB; PMID 15611106, 11226259, 28298427, 33339432, 11279203]; BDKRB2 [BioGRID, HPRD; PMID 10993080]; GPRASP1 [HPRD, InnateDB; PMID 15452121]; RAB5A [BioGRID, HPRD, SPIKE; PMID 11682489, 20943774, 16189514]

Intercellular roles and location: adhesion, cell adhesion, cell surface, cell surface ligand, extracellular, intracellular, plasma membrane, plasma membrane transmembrane, receptor, transmembrane
SIGNOR pathways: COVID-19 Causal Network; Focal segmental glomerulosclerosis; SARS-CoV ATTACHMENT AND ENTRY